Caption: The WT shows the pathway by PHOSPHOGLUCMUT-RXN to synthesize cellulose. While deleted PHOSPHOGLUCMUT-RXN, the alternative possible route via myo-inositol pathway to produce cellulose is shown in MT.
Paper: Metabolic Plasticity and Inter-Compartmental Interactions in Rice Metabolism: An Analysis from Reaction Deletion Study. Rahul Shaw, et al. PLoS One. 2015;10(7):e0133899. PMC4519304, F5
Pathway figure: Metabolic Plasticity and Inter-Compartmental Interactions in Rice Metabolism: An Analysis from Reaction Deletion Study
